A pathway curated in 3 organisms.

Members:
- Glucosylglycerol-phosphate synthase (EC 2.4.1.213), 3 proteins: ADP-alpha-D-glucose + sn-glycerol 3-phosphate = 2-O-(alpha-D-glucopyranosyl)-sn-glycerol 3-phosphate + ADP + H(+)

Pathway: glucosylglycerol biosynthesis (glycan metabolism).
